Glucosinolates in Barbarea vulgaris leaves as detected in this investigation, with suggested biosynthetic relationships
Aromatic Glucosinolate Biosynthesis Pathway in Barbarea vulgaris and its Response to Plutella xylostella Infestation. Tongjin Liu, et al. Front Plant Sci. 2016;7:83. PMC4744896, F1

Glucosinolates in Barbarea vulgaris leaves as detected in this investigation, with suggested biosynthetic relationships. 1, 2-phenylethyl GSL (gluconasturtiin); 2R, (2R)-2-hydroxy-2-phenylethyl GSL (epiglucobarbarin); 2S, (2S)-2-hydroxy-2-phenylethyl GSL (glucobarbarin); 3R, (2R)-2-hydroxy-2-(4-hydroxyphenyl)ethyl GSL (4-hydroxyepiglucobarbarin); 4, 3-indolylmethyl GSL (glucobrassicin); 5, 4-methoxy-3-indolylmethyl GSL (4-methoxyglucobrassicin); 6, N-methoxy-3-indolylmethyl GSL (neoglucobrassicin). GSL, glucosinolate; RHO, R-hydroxylation; SHO, S-hydroxylation, PHO, para-hydroxylation. In all structures except the upper complete structure, the constant glucosinolate backbone is indicated GSL.
